Signaling by cytosolic FGFR1 fusion mutants

Organism: Homo sapiens
Source: Reactome R-HSA-1839117

Parent pathway: FGFR1 mutant receptor activation

8p11 myeloproliferative syndrome (EMS) is an aggressive disorder that is associated with a translocation event at the FGFR1 gene on chromosome 8p11. Typical symptoms upon diagnosis include eosinophilia and associated T-cell lymphoblastic lymphoma; the disease rapidly advances to acute leukemia, usually of myeloid lineage. At present the only effective treatment is allogenic stem cell transplantation (reviewed in Jackson, 2010).
At the molecular level, EMS appears to be caused by translocation events on chromosome 8 that create gene fusions between the intracellular domain of FGFR1 and an N-terminal partner gene that encodes a dimerization domain. The resulting fusion protein dimerizes in a ligand-independent fashion based the N-terminal domain provided by the partner protein and stimulates constititutive downstream FGFR1 signaling without altering the intrisic kinase activity of the receptor. To date, 11 partner genes have been identified: ZMYM2, FGFR1OP, FGFR1OP2, HERVK, TRIM24, CUX1, BCR, CEP110, LRRFIP1, MYO18A and CPSF6, although not all have been functionally characterized (reviewed in Jackson, 2010, Turner and Grose, 2010; Wesche, 2011).
Where examined, cell lines carrying FGFR1 fusion genes have been shown to be transforming and to support IL3-independent proliferation through anti-apoptotic, prosurvival pathways(Lelievre, 2008; Ollendorff, 1999; Chase, 2007; Guasch, 2001; Wasag 2011; Roumiantsev, 2004; Demiroglu, 2001; Smedley, 1999). Signaling appears to occur predominantly through PLCgamma, PI3K and STAT signaling, with a more minor contribution from MAPK activation. Because the fusion proteins lack the FRS2-binding site, the mechanism of MAPK activation is unclear. Recruitment of GRB2:SOS1 through recruitment of SHC is one possibility (Guasch, 2001).
PMID: 15050920, 10935490, 21711248, 10480903, 17698633, 11689702, 20094046, 18412956, 11739186, 21330321, 21367659, 20226962

Steps in order:

(1) Dimerization of cytosolic FGFR1 fusion proteins
8p11 myeloproliferative syndrome (EMS) is a myeloproliferative disorder that rapidly progresses to acute myeloid leukemia if not treated (reviewed in Jackson, 2010, Knights and Cook, 2010). A characteristic feature of EMS is the presence of fusion proteins that contain the kinase domain of FGFR1 and the oligomerization domain of an unrelated protein. This is believed to promote the ligand independent dimerization and activation of the kinase domain. To date, there are 11 identified partners that form fusion proteins with FGFR1 in EMS: ZMYM2 (Xiao, 1998; Popovici, 1998; Reiter, 1998; Ollendorff, 1999; Xiao, 2000), FGFR1OP1 (Popovici, 1999), CNTRL (Guasch, 2000), BCR (Demiroglu, 2001), FGFR1OP2 (Grand, 2004), TRIM24 (Belloni, 2005), CUX1 (Wasag, 2011), MYO18A (Walz, 2005), CPSF6 (Hidalgo-Curtis, 2008), HERV-K (Guasch, 2003) and LRRFIP1 (Soler, 2009).
2 cytosolic FGFR1 fusion mutants -> cytosolic FGFR1 fusion mutant dimers
Compartment: cytosol
Where:
  cytosolic FGFR1 fusion mutants = any of ZMYM2(1-913)-FGFR1(429-822) fusion, FOP-FGFR1 fusion (CEP43), BCR-FGFR1 fusion, FGFR1OP2-FGFR1 fusion, CUX1-FGFR1 fusion, CNTRL-FGFR1 fusion, LRRFIP1-FGFR1 fusion, CPSF6-FGFR1 fusion, MYO18A-FGFR1 fusion, TRIM24(1-626)-FGFR1(429-822) fusion
  ZMYM2(1-913)-FGFR1(429-822) fusion: with Insertion of residues 429 to 822 at 914 from UniProt:P11362 FGFR1
  FOP-FGFR1 fusion (CEP43): with Insertion of residues 429 to 822 at 164 from UniProt:P11362 FGFR1
  BCR-FGFR1 fusion: with Insertion of residues 429 to 822 at 585 from UniProt:P11362 FGFR1
  FGFR1OP2-FGFR1 fusion: with Insertion of residues 429 to 822 at 133 from UniProt:P11362 FGFR1
  CUX1-FGFR1 fusion: with Insertion of residues 429 to 822 at 340 from UniProt:P11362 FGFR1
  CNTRL-FGFR1 fusion: with Insertion of residues 429 to 822 at 809 from UniProt:P11362 FGFR1
  LRRFIP1-FGFR1 fusion: with Insertion of residues 429 to 822 at 250 from UniProt:P11362 FGFR1
  CPSF6-FGFR1 fusion: with Insertion of residues 429 to 822 at 491 from UniProt:P11362 FGFR1
  MYO18A-FGFR1 fusion: with Insertion of residues 429 to 822 at 1692 from UniProt:P11362 FGFR1
  TRIM24(1-626)-FGFR1(429-822) fusion: with Insertion of residues 429 to 822 at 627 from UniProt:P11362 FGFR1
  cytosolic FGFR1 fusion mutant dimers = any of ZNF198-FGFR1 fusion dimer, FOP-FGFR1 fusion dimer, CNTRL-FGFR1 fusion mutant dimer, BCR-FGFR1 fusion mutant dimer, FGFR1OP2-FGFR1 fusion mutant dimer, TRIM24-FGFR1 fusion mutant dimer, CUX1-FGFR1 fusion mutant dimer, CPSF6-FGFR1 fusion mutant dimer, LRRFIP1-FGFR1 fusion mutant dimer, MYO18A-FGFR1 fusion mutant dimer
  ZNF198-FGFR1 fusion dimer = complex of 2 ZMYM2(1-913)-FGFR1(429-822) fusion
  FOP-FGFR1 fusion dimer = complex of 2 FOP-FGFR1 fusion (CEP43)
  CNTRL-FGFR1 fusion mutant dimer = complex of 2 CNTRL-FGFR1 fusion
  BCR-FGFR1 fusion mutant dimer = complex of 2 BCR-FGFR1 fusion
  FGFR1OP2-FGFR1 fusion mutant dimer = complex of 2 FGFR1OP2-FGFR1 fusion
  TRIM24-FGFR1 fusion mutant dimer = complex of 2 TRIM24(1-626)-FGFR1(429-822) fusion
  CUX1-FGFR1 fusion mutant dimer = complex of 2 CUX1-FGFR1 fusion
  CPSF6-FGFR1 fusion mutant dimer = complex of 2 CPSF6-FGFR1 fusion
  LRRFIP1-FGFR1 fusion mutant dimer = complex of 2 LRRFIP1-FGFR1 fusion
  MYO18A-FGFR1 fusion mutant dimer = complex of 2 MYO18A-FGFR1 fusion
PMID: 19369959, 9576949, 9949182, 9425908, 15800673, 11739186, 15034873, 18205209, 21330321, 10688839, 15609342, 19874848, 12393597, 10480903, 10887137, 9716603, 20226962
Followed by: step 2, step 14

(2) Phosphorylation of cytosolic FGFR1 fusion dimers
After ligand-independent dimerization, FGFR1 fusions are trans-autophosphorylated on tyrosine residues (see for instance Popovici, 1998; Ollendorff, 1999; Guasch, 2000). Although the sites of tyrosine phosphorylation have not been mapped in the context of the fusion proteins, at least some of the same residues appear to be phosphorylated as in full length FGFR1. For instance, phospho-specific antibodies have demonstrated that TRIM24 is phosphorylated on Y653 and Y654, the activation loop tyrosines of FGFR1 (Belloni, 2005). Likewise, FGFR1 fusions with ZMYM2, BCR, FGFR1OP and TRIM24 all result in recruitment and phosphorylation of PLCgamma, and where mutational studies have been performed, mutation of the PLCgamma binding site Y766 has been shown to abrogate this signaling (Roumiantsev, 2004, Lelievre, 2008, Chase, 2007). In the case of BCR-FGFR1, the BCR moiety of the fusion protein has also been shown to be phosphorylated on at least one tyrosine residue, Y177, which results in the recruitment of GRB2 (Roumiantsev, 2004).
4 ATP + cytosolic FGFR1 fusion mutant dimers -> cytosolic p-FGFR1 fusion mutant dimers + 4 ADP
Compartment: cytosol
Enzyme or catalyst: cytosolic FGFR1 fusion mutant dimers, protein tyrosine kinase activity (EC 2.7.10.2)
Where:
  cytosolic p-FGFR1 fusion mutant dimers = any of BCR-p-FGFR1 fusion mutant dimer, CEP110-p-FGFR1, FGFR1OP-p-FGFR1 fusion mutant dimer, FGFR1OP2-p-FGFR1 fusion mutant dimer, TRIM24-p-FGFR1 fusion mutant dimer, ZMYM2-p-FGFR1 fusion mutant dimer, CUX1-p-FGFR1 fusion mutant dimer, CPSF6-p-FGFR1 fusion mutant dimer, LRRFIP1-p-FGFR1 fusion mutant dimer, MYO18A-p-FGFR1 fusion mutant dimer
  BCR-p-FGFR1 fusion mutant dimer = complex of 2 BCR-p-FGFR1 fusion
  BCR-p-FGFR1 fusion: with Insertion of residues 429 to 822 at 585 from UniProt:P11362 FGFR1, O4'-phospho-L-tyrosine at 766, O4'-phospho-L-tyrosine
  CEP110-p-FGFR1 = complex of 2 CNTRL-p-FGFR1 fusion
  CNTRL-p-FGFR1 fusion: with Insertion of residues 429 to 822 at 809 from UniProt:P11362 FGFR1, O4'-phospho-L-tyrosine at 766, O4'-phospho-L-tyrosine
  FGFR1OP-p-FGFR1 fusion mutant dimer = complex of 2 FOP-p-FGFR1 fusion (CEP43)
  FOP-p-FGFR1 fusion (CEP43): with Insertion of residues 429 to 822 at 164 from UniProt:P11362 FGFR1, O4'-phospho-L-tyrosine at 766, O4'-phospho-L-tyrosine
  FGFR1OP2-p-FGFR1 fusion mutant dimer = complex of 2 FGFR1OP2-p-2Y-FGFR1 fusion
  FGFR1OP2-p-2Y-FGFR1 fusion: with Insertion of residues 429 to 822 at 133 from UniProt:P11362 FGFR1, O4'-phospho-L-tyrosine at 766, O4'-phospho-L-tyrosine
  TRIM24-p-FGFR1 fusion mutant dimer = complex of 2 TRIM24-p-2Y-FGFR1 fusion
  TRIM24-p-2Y-FGFR1 fusion: with Insertion of residues 429 to 822 at 627 from UniProt:P11362 FGFR1, O4'-phospho-L-tyrosine at 766, O4'-phospho-L-tyrosine
  ZMYM2-p-FGFR1 fusion mutant dimer = complex of 2 ZMYM2(1-913)-p-FGFR1(429-822) fusion
  ZMYM2(1-913)-p-FGFR1(429-822) fusion: with Insertion of residues 429 to 822 at 914 from UniProt:P11362 FGFR1, O4'-phospho-L-tyrosine at 766, O4'-phospho-L-tyrosine
  CUX1-p-FGFR1 fusion mutant dimer = complex of 2 CUX1-p-2Y-FGFR1 fusion
  CUX1-p-2Y-FGFR1 fusion: with Insertion of residues 429 to 822 at 340 from UniProt:P11362 FGFR1, O4'-phospho-L-tyrosine at 766, O4'-phospho-L-tyrosine
  CPSF6-p-FGFR1 fusion mutant dimer = complex of 2 CPSF6-p-2Y-FGFR1 fusion
  CPSF6-p-2Y-FGFR1 fusion: with Insertion of residues 429 to 822 at 491 from UniProt:P11362 FGFR1, O4'-phospho-L-tyrosine at 766, O4'-phospho-L-tyrosine
  LRRFIP1-p-FGFR1 fusion mutant dimer = complex of 2 LRRFIP1-p-2Y-FGFR1 fusion
  LRRFIP1-p-2Y-FGFR1 fusion: with Insertion of residues 429 to 822 at 250 from UniProt:P11362 FGFR1, O4'-phospho-L-tyrosine at 766, O4'-phospho-L-tyrosine
  MYO18A-p-FGFR1 fusion mutant dimer = complex of 2 MYO18A-p-2Y-FGFR1 fusion
  MYO18A-p-2Y-FGFR1 fusion: with Insertion of residues 429 to 822 at 1692 from UniProt:P11362 FGFR1, O4'-phospho-L-tyrosine at 766, O4'-phospho-L-tyrosine
PMID: 15609342, 10688839, 9576949, 15050920, 17698633, 10480903, 18412956
Followed by: step 3, step 9, step 13, step 12
Leads on, in another pathway, to: Activated FGFR1 mutants and fusions bind PLCG1 (in Signaling by FGFR1 in disease)

(3) Phosphorylation of BCR moiety of BCR-FGFR1
Unique among FGFR1 fusion proteins, which generally give rise to an atypical myeloproliferative syndrome (EMS) (reviewed in Jackson, 2010), the BCR-FGFR1 fusion results in a more typical chronic myeloid leukemia (CML). Although both EMS and CML activate PLCgamma signaling, and mutation of the FGFR1 Y766 PLCgamma binding site attenuates both diseases, CML-specific signaling also appears to be mediated through the BCR portion of the fusion protein. BCR Y177 binds GRB2-GAB1 and induces CML-like leukemia in mice, while expression of a Y177F BCR-FGFR1 fusion induces EMS-like disease (Roumiantsev, 2004).
BCR-p-FGFR1 fusion mutant dimer + 2 ATP -> pY177-BCR-p-FGFR1 fusion mutant dimer + 2 ADP
Compartment: cytosol
Enzyme or catalyst: BCR-p-FGFR1 fusion mutant dimer, protein tyrosine kinase activity (EC 2.7.10.2)
Where:
  pY177-BCR-p-FGFR1 fusion mutant dimer = complex of 2 p-Y177-BCR-p-FGFR1 fusion
  p-Y177-BCR-p-FGFR1 fusion: with Insertion of residues 429 to 822 at 585 from UniProt:P11362 FGFR1, O4'-phospho-L-tyrosine at 766, O4'-phospho-L-tyrosine at 177, O4'-phospho-L-tyrosine
PMID: 15050920, 20226962
Followed by: step 9, step 4

(4) p-BCR-pFGFR1 binds GRB2:GAB2
Proliferation of BCR-FGFR1 fusion proteins is blocked by treatment with the PI3K inhibitor LY294002, suggesting the activation of this pathway downstream of BCR-FGFR1 phosphorylation. Y177 has been shown to be a binding site for GRB2 and to be required for the both the phosphorylation of GAB2 and the development of CML-like disease (Roumiantsev, 2004, Demiroglu, 2001). By analogy with studies in BCR-ABL, where mutation of Y177 abrogates recruitment of PI3K activity to the fusion protein (Sattler, 2002), this suggests that Y177 may serve as a docking site for a complex of GRB2:GAB1:PI3K in the context of BCR-FGFR1 as well.
pY177-BCR-p-FGFR1 fusion mutant dimer + GRB2:GAB2 -> pY177-BCR1-p-FGFR1 mutant:GRB2:GAB2
Compartment: cytosol
Where:
  GRB2:GAB2 = complex of GRB2-1, GAB2
  pY177-BCR1-p-FGFR1 mutant:GRB2:GAB2 = complex of pY177-BCR-p-FGFR1 fusion mutant dimer, GRB2:GAB2
PMID: 15050920, 11739186, 12124177
Followed by: step 5

(5) p-BCR-p-FGFR1 phosphorylates GAB2
Recruitment of GAB2 to the BCR-FGFR1 fusion protein results in GAB2 phosphorylation (Roumiatnetsev, 2004). As in the case of BCR-ABL (Sattler, 2002), recruitment and phosphorylation of GAB2 is dependent on BCR residue Y177. Deletion of Y177 abolishes GRB2 recruitment and converts the more aggressive MPD disorder induced by BCR-FGFR1 to the EMS characteristic of other FGFR1 fusions (Demiroglu, 2001; Roumianetsev, 2004)
pY177-BCR1-p-FGFR1 mutant:GRB2:GAB2 + ATP -> ADP + pY177-BCR-pY-FGFR1 mutant:GRB2:p-GAB2
Compartment: cytosol
Enzyme or catalyst: pY177-BCR1-p-FGFR1 mutant:GRB2:GAB2, protein tyrosine kinase activity (active unit: p-Y177-BCR-p-FGFR1 fusion) (EC 2.7.10.2)
Where:
  pY177-BCR-pY-FGFR1 mutant:GRB2:p-GAB2 = complex of pY177-BCR-p-FGFR1 fusion mutant dimer, GRB2:p-Y-GAB2
  GRB2:p-Y-GAB2 = complex of GRB2-1, p-Y-GAB2
  p-Y-GAB2: with O4'-phospho-L-tyrosine
PMID: 15050920, 11739186, 12124177
Followed by: step 6

(6) BCR-FGFR1:GRB2:p-GAB2 binds PIK3R1
Based on analogy with studies of the BCR-ABL fusion, phosphorylated GAB2 recruits the regulatory subunit of PI3K to the BCR-FGFR1 fusion (Sattler, 2002; Demiroglu, 2001; Roumiantsev, 2004).
PIK3R1 + pY177-BCR-pY-FGFR1 mutant:GRB2:p-GAB2 -> p-Y177-BCR-pY-FGFR1 mutant:GRB2:p-GAB2:PIK3R1
Compartment: cytosol
Where:
  p-Y177-BCR-pY-FGFR1 mutant:GRB2:p-GAB2:PIK3R1 = complex of PIK3R1, pY177-BCR-pY-FGFR1 mutant:GRB2:p-GAB2
PMID: 15050920, 11739186, 12124177
Followed by: step 7

(7) BCR-FGFR1 fusion:GRB2:p-GAB2:PIK3R1 binds PIK3CA
Activation of the PI3K pathway has been demonstrated in the case of ZMYM2-FGFR1 (Chen, 2004), BCR-FGFR1 (Demiroglu, 2001) and FOP-FGFR1 (Guasch, 2001), and is presumed to occur to a greater or lesser extent in other FGFR1 fusions as well (reviewed in Jackson, 2010). Activation of the PI3K pathway suggests that the PIK3CA catalytic subunit must be recruited to the fusion protein.
PIK3CA + p-Y177-BCR-pY-FGFR1 mutant:GRB2:p-GAB2:PIK3R1 -> pY177-BCR-pY-FGFR1 mutant:GRB2:p-GAB1:PI3K
Compartment: cytosol
Where:
  pY177-BCR-pY-FGFR1 mutant:GRB2:p-GAB1:PI3K = complex of PIK3CA, p-Y177-BCR-pY-FGFR1 mutant:GRB2:p-GAB2:PIK3R1
PMID: 11689702, 15448205, 11739186, 20226962
Followed by: step 8

(8) BCR-FGFR1-associated PI3K phosphorylates PIP2 to PIP3
Once recruited to the activated BCR-FGFR1 fusion PI3K phosphorylates PIP2 to PIP3, leading to activation of AKT signaling (Roumiantsev, 2004; Demiroglu, 2001).
PIP2 [plasma membrane] + ATP [cytosol] -> PIP3 [plasma membrane] + ADP [cytosol]
Enzyme or catalyst: pY177-BCR-pY-FGFR1 mutant:GRB2:p-GAB1:PI3K [cytosol], 1-phosphatidylinositol-4,5-bisphosphate 3-kinase activity (active unit: PIK3CA) (EC 2.7.1.153)
Where:
  PIP2 = 1-phosphatidyl-1D-myo-inositol 4,5-bisphosphate(5-)
  PIP3 = 1-phosphatidyl-1D-myo-inositol 3,4,5-trisphosphate(7-)
PMID: 15050920, 11739186

(9) Cytosolic FGFR1 fusion proteins bind PIK3R1
Activation of the PI3K signaling pathway has been demonstrated for a number of FGFR1 fusion proteins and inhibitors of this pathway impair the proliferative and survival function of the fusions (Guasch, 2001; Demiroglu, 2001; Chen, 2004; Lelievre, 2008). FGFR1 fusions lack the FRS2-binding site of the full length protein, so the mechanism of PI3K recruitment is unclear. Unlike BCR-FGFR1, which has been shown to recruit GRB2 through the BCR Y177 site, GRB2 did not co-precipitate with the ZMYM2-FGFR1 fusion (Roumianetsev, 2004). In the case of FOP-FGFR1, Y730 has been shown to be required for the recruitment of the p85 subunit of PI3K; however, CEP110-FGFR1, which contains Y730 in the context of the same pYXXM motif, was not shown to recruit p85 at the centrosome (Guasch, 2001).
cytosolic p-FGFR1 fusion mutant dimers + PIK3R1 -> p-FGFR1 fusion mutant dimers:PIK3R1
Compartment: cytosol
Where:
  p-FGFR1 fusion mutant dimers:PIK3R1 = complex of cytosolic p-FGFR1 fusion mutant dimers, PIK3R1
PMID: 15050920, 11689702, 18412956, 15448205, 11739186
Followed by: step 10

(10) Activated cytosolic FGFR1 fusions bind PIK3CA
Activation of the PI3K pathway has been demonstrated in the case of ZMYM2-FGFR1 (Chen, 2004), BCR-FGFR1 (Demiroglu, 2001) and FOP-FGFR1 (Guasch, 2001), and is presumed to occur to a greater or lesser extent in other FGFR1 fusions as well (reviewed in Jackson, 2010). Activation of the PI3K pathway suggests that the PIK3CA catalytic subunit must be recruited to the fusion protein.
PIK3CA + p-FGFR1 fusion mutant dimers:PIK3R1 -> p-FGFR1 mutant fusions:PI3K
Compartment: cytosol
Where:
  p-FGFR1 mutant fusions:PI3K = complex of PIK3CA, p-FGFR1 fusion mutant dimers:PIK3R1
PMID: 11689702, 15448205, 11739186, 20226962
Followed by: step 11

(11) Cytosolic FGFR1 fusion protein-associated PI3K phosphorylates PIP2 to PIP3
Once recruited to the activated receptor, PI3K phosphorylates PIP2 to PIP3, leading to activation of AKT signaling. PI3K signaling has been demonstrated in ZMYM2-, FOP- and BCR-FGFR1 fusions (Chen, 2004; Demiroglu, 2001; Guasch, 2001), as well as downstream of a number of other FGFR mutants (see for instance, Byron, 2008; Kunii, 2008; Agazie, 2003; Takeda, 2007).
PIP2 [plasma membrane] + ATP [cytosol] -> PIP3 [plasma membrane] + ADP [cytosol]
Enzyme or catalyst: p-FGFR1 mutant fusions:PI3K [cytosol], 1-phosphatidylinositol-4,5-bisphosphate 3-kinase activity (EC 2.7.1.153)
PMID: 11689702, 15448205, 11739186

(12) FGFR1OP-FGFR1 phosphorylates STAT1 and STAT3
Expression of FGFR1OP-FGFR1 in both Ba/F3 and Cos-1 cells leads to phosphorylation of STAT1 and STAT3 but not STAT5, and to activation of a STAT1/3-responsive reporter when expressed in NIH3T3 cells (Guasch, 2001). Activation of STAT proteins has also been shown to be oncogenic in the context of derivatives of FGFR1, 3 and 4 that lack the extracellular domain and are are targetted to the plasma membrane by a myristylation signal (Hart et al, 2000).
STAT1, STAT3 + ATP -> p-Y701-STAT1, p-Y705-STAT3 + ADP
Compartment: cytosol
Enzyme or catalyst: FGFR1OP-p-FGFR1 fusion mutant dimer, protein tyrosine kinase activity (EC 2.7.10.2)
Where:
  STAT1, STAT3 = any of STAT3, STAT1
  p-Y701-STAT1, p-Y705-STAT3 = any of p-Y705-STAT3(1-770), p-Y701-STAT1(1-750)
  p-Y705-STAT3(1-770): with O4'-phospho-L-tyrosine at 705
  p-Y701-STAT1(1-750): with O4'-phospho-L-tyrosine at 701
PMID: 11689702, 10918587

(13) Phosphorylation of STAT5 by cytosolic FGFR1 fusions
Activation of a subset of FGFR1-fusions (ZMYM2, BCR, FGFR1OP2 and CUX) has been shown to result in downstream phosphorylation of STAT5 proteins at Y694. This phosphorylation is dependent on the FGFR1 fusion, as the STAT5 phosphorylation is abrogated in the presence of an FGFR1-kinase dead fusion (Heath and Cross, 2004; Smedley, 1999; Chase, 2007; Wasage, 2011).
STAT5A,STAT5B + ATP -> ADP + p-STAT5A, p-STAT5B
Compartment: cytosol
Enzyme or catalyst: p-FGFR1 fusions that activate STAT5, protein tyrosine kinase activity (EC 2.7.10.2)
Where:
  STAT5A,STAT5B = any of STAT5A, STAT5B
  p-STAT5A, p-STAT5B = any of p-Y694-STAT5A, p-Y699-STAT5B
  p-Y694-STAT5A: with O4'-phospho-L-tyrosine at 694
  p-Y699-STAT5B: with O4'-phospho-L-tyrosine at 699
  p-FGFR1 fusions that activate STAT5 = any of BCR-p-FGFR1 fusion mutant dimer, CUX1-p-FGFR1 fusion mutant dimer, FGFR1OP2-p-FGFR1 fusion mutant dimer, ZMYM2-p-FGFR1 fusion mutant dimer
PMID: 10935490, 17698633, 14660670, 21330321

(14) Tyrosine kinase inhibitors bind and inhibit cytosolic FGFR1 fusion dimer phosphorylation
In a murine mouse model of ZNF198-FGFR1-induced EMS, treatment with the FGFR-inhibitor Midostaurin (PKC412) resulted in prolonged survival (Chen, 2004). Similarly, growth of ZNF-198-FGFR1-, FGFR1OP2-FGFR1-, and BCR-FGFR1-expressing lines is blocked by treatment with FGFR-inhibitors (Demiroglu, 2001; Gu, 2006; Chase, 2007; Zhen, 2007; Wasag, 2011).
2 Tyrosine kinase inhibitors of FGFR1 fusion mutants + cytosolic FGFR1 fusion mutant dimers -> FGFR1 fusion mutant dimers:TKIs
Compartment: cytosol
Where:
  Tyrosine kinase inhibitors of FGFR1 fusion mutants = any of TKI258, PKC412, PD173074, SU5402
  TKI258 = dovitinib [Guide to Pharmacology:5962]
  PKC412 = midostaurin [Guide to Pharmacology:5702]
  PD173074 = PD173074 [Guide to Pharmacology:5037]
  SU5402 = SU5402 [PubChem Compound:5289418]
  FGFR1 fusion mutant dimers:TKIs = complex of 2 Tyrosine kinase inhibitors of FGFR1 fusion mutants, cytosolic FGFR1 fusion mutant dimers
PMID: 16946300, 17698633, 15448205, 17533378, 11739186, 21330321

Genes (18): BCR, CEP43, CNTRL, CPSF6, CUX1, FGFR1OP2, GAB2, GRB2, LRRFIP1, MYO18A, PIK3CA, PIK3R1, STAT1, STAT3, STAT5A, STAT5B, TRIM24, ZMYM2